EC 1.3.1.115: 3-oxocholoyl-CoA 4-desaturase

Other names: 3-oxo-choloyl-CoA dehydrogenase
Class: Oxidoreductases (EC 1.-.-.-) > Acting on the CH-CH group of donors (EC 1.3.-.-) > With NAD(+) or NADP(+) as acceptor (EC 1.3.1.-)
Reaction catalysed:
- 7alpha,12alpha-dihydroxy-3-oxochol-24-oyl-CoA + NAD(+) = 7alpha,12alpha-dihydroxy-3-oxochol-4-en-24-oyl-CoA + NADH + H(+)
- 7alpha-hydroxy-3-oxochol-24-oyl-CoA + NAD(+) = 7alpha-hydroxy-3-oxochol-4-en-24-oyl-CoA + NADH + H(+)
Rhea reactions: 7alpha-hydroxy-3-oxochol-24-oyl-CoA + NAD(+) = 7alpha-hydroxy-3-oxochol-4-en-24-oyl-CoA + NADH + H(+) (RHEA:56660); 7alpha,12alpha-dihydroxy-3-oxochol-24-oyl-CoA + NAD(+) = 7alpha,12alpha-dihydroxy-3-oxochol-4-en-24-oyl-CoA + NADH + H(+) (RHEA:56664)
Comments:
- The enzyme, characterized from the bacterium Clostridium scindens, participates in the bile acid 7alpha-dehydroxylation pathway.
- The enzyme catalyzes the stereo-specific oxidation of its substrates and has no activity with the 7beta anomers. cf. EC 1.3.1.116.
Cofactors recorded on its proteins: FMN (1), FAD (1), [4Fe-4S] cluster (1)
Pathways recorded on its proteins:
- Lipid metabolism; bile acid degradation (1)

Swiss-Prot proteins (1 in 1 organisms):
- Clostridium scindens (strain JCM 10418 / VPI 12708): baiCD (P19410)
